Organism: Corynebacterium efficiens (strain DSM 44549 / YS-314 / AJ 12310 / JCM 11189 / NBRC 100395)

Sub-pathway: dUMP from dCTP
Step 1 of 1: dCTP deaminase, dUMP-forming, gene dcd (CE2663), UniProt Q8FM44, EC 3.5.4.30
  dCTP + 2 H2O = dUMP + NH4(+) + diphosphate [RHEA:19205]
  Function: Bifunctional enzyme that catalyzes both the deamination of dCTP to dUTP and the hydrolysis of dUTP to dUMP without releasing the toxic dUTP intermediate.
  Evidence for the pathway: by sequence model

Sub-pathway: dUMP from dCTP (dUTP route)
Step 2 of 2: Deoxyuridine 5'-triphosphate nucleotidohydrolase, gene dut (CE1799), UniProt Q8FPH9, EC 3.6.1.23
  dUTP + H2O = dUMP + diphosphate + H(+) [RHEA:10248]
  Cofactors: Mg(2+)
  Evidence for the pathway: by sequence model

Pathway: dUMP biosynthesis (pyrimidine metabolism) in Corynebacterium efficiens (strain DSM 44549 / YS-314 / AJ 12310 / JCM 11189 / NBRC 100395).
